# 1-organyl-2-arachidonyl-sn-glycero-3-phosphocholine:1-organyl-2-lyso-sn-glycero-3-phosphoethanolamine arachidonoyltransferase (CoA-independent)
KEGG reaction R04720

[Equation]
1-Alkyl-2-arachidonyl-sn-glycero-3-phosphocholine + 1-Alkyl-2-lyso-sn-glycero-3-phosphoethanolamine <=> 1-Alkyl-2-arachidonyl-sn-glycero-3-phosphoethanolamine + 1-Organyl-2-lyso-sn-glycero-3-phosphocholine

[Compounds]
  1-Organyl-2-lyso-sn-glycero-3-phosphocholine (C04317, C8H20NO6PR)
  1-Alkyl-2-arachidonyl-sn-glycero-3-phosphocholine (C05208, C28H50NO7PR)
  1-Alkyl-2-lyso-sn-glycero-3-phosphoethanolamine (C05209, C5H13NO6PR)
  1-Alkyl-2-arachidonyl-sn-glycero-3-phosphoethanolamine (C05210, C25H43NO7PR)

[Substrate-product pairs]
  1-Organyl-2-lyso-sn-glycero-3-phosphocholine / 1-Alkyl-2-arachidonyl-sn-glycero-3-phosphocholine (RC00037)
  1-Alkyl-2-lyso-sn-glycero-3-phosphoethanolamine / 1-Alkyl-2-arachidonyl-sn-glycero-3-phosphoethanolamine (RC00037)

[Enzymes]
  glycerophospholipid arachidonoyl-transferase (CoA-independent) (EC 2.3.1.147)

[Cross-references]
  RHEA: 15412
